SOX5: innate immunity interactions
Curated in InnateDB. Organism: Homo sapiens.

APP physically associates with SOX5 (physical association). protein array, PMID 21832049